EC 2.1.1.37: DNA (cytosine-5-)-methyltransferase (BRENDA) (part 1 of 6)
Reaction: S-adenosyl-L-methionine + DNA containing cytosine = S-adenosyl-L-homocysteine + DNA containing 5-methylcytosine
Class: Transferases > Transferring one-carbon groups > Methyltransferases
Synonyms: 5-cytosine DNA methyltransferase, C5 MTase, C5-MTase, CG recognizing DNA methyltransferase SssI, CMT1, CMT3, cytosine 5-methyltransferase, cytosine carbon 5 DNA methyltransferase, cytosine DNA methylase, cytosine DNA methyltransferase, cytosine DNA MTase, cytosine-5 methyltransferase, cytosine-specific DNA methyltransferase, DCM, DCMT, deoxyribonucleate methylase, deoxyribonucleate methyltransferase, deoxyribonucleic (cytosine-5-)-methyltransferase, deoxyribonucleic acid (cytosine-5-)-methyltransferase, deoxyribonucleic acid methylase, deoxyribonucleic acid methyltransferase, deoxyribonucleic acid modification methylase, deoxyribonucleic methylase, DMT1, DNA (cytosine-5) methyltransferase, DNA (cytosine-5)-methyltransferase 1, DNA (cytosine-5)-methyltransferase 2, DNA (cytosine-5)-methyltransferase 3A, DNA (cytosine-5)-methyltransferase 3B, DNA (cytosine-5-)-methyltransferase 3A, DNA (cytosine-C5) methyltransferase, DNA 5-cytosine methylase, DNA cytosine C(5)-methyltransferase, DNA cytosine c5 methylase, DNA cytosine methylase, DNA cytosine methyltransferase, DNA cytosine-5 methyltransferase 1, DNA cytosine-5-methyltransferase 1, DNA cytosine-5-methyltransferase 3A, DNA cytosine-5-methyltransferase 3B, DNA methylase, DNA methyltransferase, DNA methyltransferase 1, DNA methyltransferase 3a, DNA methyltransferase-1, DNA MTase, DNA transmethylase, DNA-cytosine 5-methylase, DNA-cytosine methyltransferase, DNA-methyltransferase, DNMT, Dnmt1, Dnmt1 DNA-(cytosine-C5)-methyltransferase, DNMT1 methyltransferase, Dnmt1o, Dnmt2, Dnmt3, Dnmt3a, DNMT3B, DNMT3b2, DNMTB, DRM1/2, EcoRI methylase, EcoRII DNA-cytosine methylase, EhMeth, hDNMT1, hhaIM, HpaII, M.BssHII, M.BsuRIa, M.BsuRIb, M.EcoHK31l, M.HhaI, M.HhaIII, M.MspI, M.SsoII, M.Ssp6803I, M.SssI, MarII, MET1, MET1B, methylphosphotriester-DNA methyltransferase, methyltransferase, deoxyribonucleate, More, MspI DNA methyltransferase, NSUN2, Nt-DRM1, P26358 {SwissProt}, SinI DNA methyltransferase, SsoII, ssoIIM, SSSI, sssIM, type II DNA methylase, Z2389, Zmt3
BRENDA pathways: methionine metabolism
KEGG pathways: Cysteine and methionine metabolism

Protein in Homo sapiens: studied in [Roy 1975, Pfeifer 1985, Pfeifer 1983, McIntosh 1985, Laayoun 1995, Pradhan 1999, Fang 2003, Hermann 2003, Hodge 2008, Guo 2008, Wang 2009, Ooi 2008, Singh 2009, Balada 2008, Cavalieri Gomes 2009, Ye 2010a, Ye 2010b]; DNMT1 (P26358) [Bacolla 2001, Siedlecki 2003, Pradhan 2008, Svedruzic 2008, Zhang 2015]; DNMT1 (P26358), DNMT3A (Q9Y6K1) [Robertson 2004]; recombinant [Pradhan 2003]; DNMT3B (Q9UBC3) [Yokochi 2004, Geiman 2004]; DNMT1 (P26358), DNMT3B (Q9UBC3), DNMT3A (Q9Y6K1) [Casillas 2003]; DNMT1 (P26358), DNMT3B (Q9UBC3) [Saavedra 2009]; isozyme Dnmt1; isozyme Dnmt3b [Kuck 2009]
Reaction and mechanism in Homo sapiens: S-adenosyl-L-methionine + DNA containing cytosine = S-adenosyl-L-homocysteine + DNA containing 5-methylcytosine (sequential mechanism) [Bacolla 2001]; S-adenosyl-L-methionine + DNA containing cytosine = S-adenosyl-L-homocysteine + DNA containing 5-methylcytosine (catalytic reaction mechanism of Dnmt1, overview) [Singh 2009]; S-adenosyl-L-methionine + DNA containing cytosine = S-adenosyl-L-homocysteine + DNA containing 5-methylcytosine (catalytic reaction mechanism of Dnmt1, allosteric regulation with fast equilibrium, and substrate specificity. Base-flipping and base-stacking are the key mechanism in control of enzymatic activity, detailed overview) [Svedruzic 2008]
Natural substrates and products in Homo sapiens: role of the enzyme in maintaining the methylation patterns throughout development, the enzyme may be involved in the etiology of fragile X, a syndrome characterized by de novo methylation of a greatly expanded CGG-CCG triplet repeat sequence [Bacolla 2001]; S-adenosyl-L-methionine + DNA -> S-adenosyl-L-homocysteine + DNA containing 5-methylcytosine (DNMT1 interacts with hSNF2H chromatin remodeling enzyme and binds mononucleosomes with higher affinity in the presence of hSNF2H) [Robertson 2004]; S-adenosyl-L-methionine + DNA -> S-adenosyl-L-homocysteine + DNA containing 5-methylcytosine (hypermethylation of CpG islands in the promoter regions is an important mechanism to silence the expression of many important genes in cancer) [Fang 2003]; S-adenosyl-L-methionine + DNA -> S-adenosyl-L-homocysteine + DNA containing 5-methylcytosine (DNMT3B interacts with several components of the condensin complex (hCAP-C,hCAP-E and hCAP-G) and KIF4A. Condensin mediates genome-wide chromosome condensation at the onset of mitosis and is critical for proper segregation of sister chromatids. KIF4A is proposed to be a motor protein carrying DNA as cargo. DNMT3B also interacts with histone deacetylase 1 (HDAC1), the co-repressor SIN3A and the ATP-dependent chromatin remodeling enzyme hSNF2H. DNMT3B co-localizes with condensin and KIF4A on condensed chromosomes throughout mitosis, direct link between the machineries regulating DNA methylation and mitotic chromosome condensation. DNMT3B may have a previously unrecognized function during the mitotic phase of the cell cycle) [Geiman 2004]; DNA + S-adenosyl-L-methionine; comment, then products: DNA cytosine methylation is one of the major epigenetic gene silencing marks in the human genome facilitated by DNA methyltransferases DNA containing 5-methylcytosine + S-adenosyl-L-homocysteine [Pradhan 2008]; DNA + S-adenosyl-L-methionine -> DNA containing 5-methylcytosine + S-adenosyl-L-homocysteine [Wang 2009, Kuck 2009, Singh 2009, Svedruzic 2008, Balada 2008]; S-adenosyl-L-methionine + DNA -> S-adenosyl-L-homocysteine + DNA containing 5-methylcytosine (the enzyme catalyzes the transfer of a methyl group from S-adenosyl-L-methionine onto the 5'-position of the cytosine ring of the DNA) [Saavedra 2009]; S-adenosyl-L-methionine + DNA -> S-adenosyl-L-homocysteine + DNA containing 5-methylcytosine (the enzyme catalyzes the transfer of a methyl group from S-adenosyl-L-methionine onto the 5 position of the cytosine ring of the DNA) [Saavedra 2009]
Natural substrates and products in Homo sapiens: DNA + S-adenosyl-L-methionine; comment, then products: both DNMT3A and DNMT3B are involved in de novo DNA methylation. 5'-Cytosine methylation is a common epigenetic modification in eukaryotic genomes DNA containing 5-methylcytosine + S-adenosyl-L-homocysteine [Ooi 2008]; additional information; comment, then products: upon activation of ER-target gene expression, CpG dinucleotides of promoters undergo cyclical demethylation and remethylation with a cycle time of roughly 2 h, cyclical recruitment of DNMT3A and DNMT3B DNA methyltransferases to the promoter regions of estrogen receptoralpha target genes. In cancer cells, DNMT3A and DNMT3B might posses deaminase activity and be involved in a dynamic demethylation-methylation pathway that operates during gene transcription, overview (not stated) [Ooi 2008]
Substrates and products in Homo sapiens: S-adenosyl-L-methionine + DNA -> S-adenosyl-L-homocysteine + DNA containing 5-methylcytosine [Roy 1975, Pfeifer 1985, Pfeifer 1983, McIntosh 1985, Laayoun 1995, Pradhan 1999, Bacolla 2001, Siedlecki 2003, Yokochi 2004]; S-adenosyl-L-methionine + DNA -> S-adenosyl-L-homocysteine + DNA containing 5-methylcytosine (the enzyme is able to methylate homologues HeLa DNA, altough to a lesser extent than heterologous DNA. The enzyme can methylate single-stranded DNA three times higher than that of the corresponding double-stranded DNA, the 5' neighbor can be either G or C while the 3' neighbor is always G, enzyme can methylate poly(dG,dC)) [Roy 1975]; S-adenosyl-L-methionine + Micrococcus luteus DNA containing cytosine -> S-adenosyl-L-homocysteine + Micrococcus luteus DNA containing 5-methylcytosine [Roy 1975]; S-adenosyl-L-methionine + DNA -> S-adenosyl-L-homocysteine + DNA containing 5-methylcytosine (methylation of double-stranded Micrococcus luteus DNA. The enzyme transfers methyl groups to both double-stranded and single-stranded natural DNAs. The methyl-accepting activity of the DNA is correlated to their GC content, homologous DNAs are poor substrates. Very low rate of methylation with poly[(dA-dC)*(dG-dT)], highest methyl-accepting ability with poly[(dG-dC)*(dG-dC)]) [Pfeifer 1985]; S-adenosyl-L-methionine + DNA -> S-adenosyl-L-homocysteine + DNA containing 5-methylcytosine (the enzyme methylates DNA from various sources in native and heat-denatured forms. The synthetic copolymer poly(dG-dC)*poly(dG-dC) is methylated in B-conformation and in Z-conformation to about the same extent, determination of maintenance DNA methylase activity with P815 DNA and determination of de novo DNA methylase activity with 5-methylcytosine-free procaryotic DNA) [Pfeifer 1983]; S-adenosyl-L-methionine + native Micrococcus lysodeikticus DNA containing cytosine -> S-adenosyl-L-homocysteine + native Micrococcus lysodeikticus DNA containing 5-methylcytosine [Pfeifer 1983]; S-adenosyl-L-methionine + P815 DNA containing cytosine -> S-adenosyl-L-homocysteine + P815 DNA containing 5-methylcytosine [Pfeifer 1983]; S-adenosyl-L-methionine + DNA -> S-adenosyl-L-homocysteine + DNA containing 5-methylcytosine (methylation of a series of snapback oligodeoxynucleotides of differing stem length, each containing a centrally located CG dinucleotide recognition site. The enzyme requires a minimum of 22 base pairs in the stem for maximum activity. Extrahelical cytosines in slipped duplexes that are 30 base pairs in length act as effective methyl acceptors and are more rapidly methylated than cytosines that are Watson-Crick paired. Duplexes containing hairpins of CCG repeats in cruciform structures in which the enzyme recognition sequence is disrupted by a C-C mispair are also more rapidly methylated than the control Watson-Crick-paired duplexes) [Laayoun 1995]
Substrates and products in Homo sapiens: S-adenosyl-L-methionine + DNA -> S-adenosyl-L-homocysteine + DNA containing 5-methylcytosine (poly(dI-dC)*poly(dI-dC) and unmethylated and hemimethylated 36-mer and 75-mer oligonucleotides. The preference of the enzyme for hemimethylated, over unmethylated DNA is 7-21fold. Poly(dI-dC)poly(dI-dC)) [Pradhan 1999]; S-adenosyl-L-methionine + poly(dI-dC)*poly(dI-dC) -> ? [Pradhan 1999, Bacolla 2001]; S-adenosyl-L-methionine + poly-(dI-dC)/poly(dI-dC) -> ? [Pradhan 1999, Pradhan 2003]; S-adenosyl-L-methionine + (CGG*CCG)12 -> ? [Bacolla 2001]; S-adenosyl-L-methionine + (CGG*CCG)73 -> ? [Bacolla 2001]; S-adenosyl-L-methionine + (CGG*CGG)12 -> ? [Bacolla 2001]; S-adenosyl-L-methionine + DNA -> S-adenosyl-L-homocysteine + DNA containing 5-methylcytosine (DNA topology strongly influences the reaction rate, which increases with increasing negative superhelical tension) [Bacolla 2001]; S-adenosyl-L-methionine + linear pRW 3602 DNA containing cytosine -> S-adenosyl-L-homocysteine + linear pRW 3602 DNA containing 5-methylcytosine [Bacolla 2001]; S-adenosyl-L-methionine + poly-(dI-dC)*poly(dI-dC) -> ? [Bacolla 2001]; S-adenosyl-L-methionine + relaxed circular pRW 3602 DNA containing cytosine -> S-adenosyl-L-homocysteine + relaxed circular pRW 3602 DNA containing 5-methylcytosine [Bacolla 2001]; S-adenosyl-L-methionine + supercoiled pRW 3602 DNA containing cytosine -> S-adenosyl-L-homocysteine + supercoiled pRW 3602 DNA containing 5-methylcytosine [Bacolla 2001]; S-adenosyl-L-methionine + DNA -> S-adenosyl-L-homocysteine + DNA containing 5-methylcytosine (free DNA or assembled into a mononucleosome. The catalytic efficiency decreases on the mononucleosome 17fold) [Robertson 2004]; S-adenosyl-L-methionine + DNA -> S-adenosyl-L-homocysteine + DNA containing 5-methylcytosine (free DNA or assembled into a mononucleosome. The catalytic efficiency decreases on the mononucleosome 8fold) [Robertson 2004]; S-adenosyl-L-methionine + mononucleosomal DNA containing cytosine -> S-adenosyl-L-homocysteine + mononucleosomal DNA containing 5-methylcytosine [Robertson 2004]; S-adenosyl-L-methionine + DNA -> S-adenosyl-L-homocysteine + DNA containing 5-methylcytosine (poly-(dI-dC)/poly(dI-dC), wild-type enzyme and N-terminal deletion mutants lacking 121, 501, 540, or 580 amino acids from the N-terminus methylate CG sequences, prefer hemimethylated to unmethylated DNA) [Pradhan 2003]; S-adenosyl-L-methionine + poly(dI-dC)/poly(dI-dC) -> S-adenosyl-L-homocysteine + poly(dI-dC)/poly(dI-dC) containing 5-methylcytosine [Fang 2003]
Substrates and products in Homo sapiens: S-adenosyl-L-methionine + DNA -> S-adenosyl-L-homocysteine + DNA containing 5-methylcytosine (methylation is observed at CG sites in a loose ttnCGga(g/a) consensus sequence) [Hermann 2003]; S-adenosyl-L-methionine + DNA -> S-adenosyl-L-homocysteine + DNA containing 5-methylcytosine (control of Dnmt1, the predominant maintainance methyltransferase, is significantly suppressed in aging cells and contributes to the reduced genomic methylation of these cells. The paradoxical sporadic gene hypermethylation in aging cells appears to be related to transcriptional up-regulation of the Dnmt3b gene. Changes in transcriptional control of the Dnmts are the likely cause for the known alterations in DNA methylation in aging cells and in cells undergoing tumorigenesis) [Casillas 2003]; DNA + S-adenosyl-L-methionine DNA cytosine methylation is one of the major epigenetic gene silencing marks in the human genome facilitated by DNA methyltransferases; products: DNA containing 5-methylcytosine + S-adenosyl-L-homocysteine [Pradhan 2008]; DNA + S-adenosyl-L-methionine poly(dI-dC) substrate DNA. The enzyme contains the zinc-finger CXXC domain, a zinc-coordinating domain that selectively binds unmethylated DNA and is crucial for enzymatic activity; products: DNA containing 5-methylcytosine + S-adenosyl-L-homocysteine [Pradhan 2008]; DNA + S-adenosyl-L-methionine -> DNA containing 5-methylcytosine + S-adenosyl-L-homocysteine (double-stranded DNA substrates with CpG site containing 8-oxo-7,8-dihydroguanine, resulting in diminished enzymatic methylation of its 5' neighboring cytosine, or 8-oxoG or O6-methylguanine in the CpG site, overview) [Wang 2009]; DNA + S-adenosyl-L-methionine -> DNA containing 5-methylcytosine + S-adenosyl-L-homocysteine [Ooi 2008]; DNA + S-adenosyl-L-methionine both DNMT3A and DNMT3B are involved in de novo DNA methylation. 5'-Cytosine methylation is a common epigenetic modification in eukaryotic genomes; products: DNA containing 5-methylcytosine + S-adenosyl-L-homocysteine [Ooi 2008]; upon activation of ER-target gene expression, CpG dinucleotides of promoters undergo cyclical demethylation and remethylation with a cycle time of roughly 2 h, cyclical recruitment of DNMT3A and DNMT3B DNA methyltransferases to the promoter regions of estrogen receptoralpha target genes. In cancer cells, DNMT3A and DNMT3B might posses deaminase activity and be involved in a dynamic demethylation-methylation pathway that operates during gene transcription, overview; products: (not stated) [Ooi 2008]
Substrates and products in Homo sapiens: homology docking and molecular dynamics, overview [Singh 2009]; DNA + S-adenosyl-L-methionine -> DNA containing 5-methylcytosine + S-adenosyl-L-homocysteine (Dnmt1 methylates DNA at CG sites. Substrate binding and involved motifs in Dnmt1, overview) [Svedruzic 2008]; no activity with single-stranded DNA with one Cm5 site, double-stranded fully methylated DNA, and poly(dA)-poly(T), pol(G), poly(dC)-poly(dG) or poly(dA-dT) [Svedruzic 2008]; DNA + S-adenosyl-L-methionine -> DNA containing 5-methylcytosine + S-adenosyl-L-homocysteine (a hemimethylated 5MeCpG target site is generated using Sau3AI restriction enzyme) [Ye 2010a]; S-adenosyl-L-methionine + (CMeGG-CCG)12 -> S-adenosyl-L-homocysteine + (CMeGG-CCG)12 containing 5-methylcytosine [Zhang 2015]; S-adenosyl-L-methionine + poly (dI-dC) -> S-adenosyl-L-homocysteine + poly (dI-dC) containing 5-methylcytosine [Zhang 2015]
Cofactors in Homo sapiens: S-adenosyl-L-methionine [Pradhan 2008, Wang 2009, Kuck 2009, Ooi 2008, Singh 2009, Svedruzic 2008, Balada 2008]
Activators (+) in Homo sapiens: methylated DNA (stimulated methylation spreading on unmethylated CpG sequences for full-length and the mutant lacking 121 N-terminal amino acids equally well. No stimulation of N-terminal deletion mutants lacking 501, 540, or 580 amino acids from the N-terminus) [Pradhan 2003]; dimethyl sulfoxide (stimulates) [Yokochi 2004]; NSC 319745 (activation of Dnmt3b) [Kuck 2009]; NSC 345763 (slight activation of Dnmt1) [Kuck 2009]; RNAse A (RNase A treatment increases DNMT1 activity in vitro. The methyltransferase activity on hemimethylated DNA is about 8fold higher compared to control, and 2fold higher on a poly(dI-dC) substrate) [Zhang 2015]
Inhibitors (-) in Homo sapiens: iodoacetamide [Roy 1975]; EDTA (above 10 mM) [Pfeifer 1983]; poly[d(G-5-azacytidine)] [McIntosh 1985]; (N4-fluoroacetyl-5-azacytidine) (efficient inhibitor of DNA methylation in human tumor cell lines) [Siedlecki 2003]; retinoblastoma gene product (a negative regulator of DNA methylation, binds to the allosteric site of hDNMT1 and inhibits methylation, it may regulate methylation spreading) [Pradhan 2003]; (-)-epigallocatechin-3-gallate (competitive, the inhibitor can form hydrogen bonds with Pro1223, Glu1265, Cys1225, Ser1229 and Arg1309. Hypermethylation of CpG islands in the promoter regions is an important mechanism to silence the expression of many important genes in cancer. (-)-Epigallocatechin-3-gallate can inhibit DNMT activity and reactivate methylation-silenced genes in cancer cells) [Fang 2003]; 5-aza-2'-deoxycytidine [Wang 2009]; 6-thioguanine (incorporation of 6-thioguanine perturbs cytosine methylation at the CpG dinucleotide site by DNA methyltransferases in vitro and acts as a DNA demethylating agent in vivo. Presence of 6-thioguanine at the unmethylated CpG site abolished almost completely the methylation of its 5' adjacent cytosine by DNMT1) [Wang 2009]; 2-amino-4-([[(2S,3S,4R,5R)-5-(6-amino-2-chloro-9H-purin-9-yl)-3,4-dihydroxytetrahydrofuran-2-yl]methyl]sulfanyl)butanoic acid [Saavedra 2009]; 2-amino-4-([[(2S,3S,4R,5R)-5-(6-amino-2-fluoro-9H-purin-9-yl)-3,4-dihydroxytetrahydrofuran-2-yl]methyl]sulfanyl)butanoic acid [Saavedra 2009]; 2-amino-4-([[(2S,3S,4R,5R)-5-(6-amino-2-iodo-9H-purin-9-yl)-3,4-dihydroxytetrahydrofuran-2-yl]methyl]sulfanyl)butanoic acid [Saavedra 2009]; 2-amino-4-([[(2S,3S,4R,5R)-5-(6-amino-2-methoxy-9H-purin-9-yl)-3,4-dihydroxytetrahydrofuran-2-yl]methyl]sulfanyl)butanoic acid [Saavedra 2009]; 2-amino-4-([[(2S,3S,4R,5R)-5-(6-amino-2-methyl-9H-purin-9-yl)-3,4-dihydroxytetrahydrofuran-2-yl]methyl]sulfanyl)butanoic acid [Saavedra 2009]; 2-amino-4-[([(2S,3S,4R,5R)-5-[6-amino-2-(methylsulfanyl)-9H-purin-9-yl]-3,4-dihydroxytetrahydrofuran-2-yl]methyl)sulfanyl]butanoic acid [Saavedra 2009]; not inhibited by 0.045 mM 2-amino-4-([[(2S,3S,4R,5R)-5-(6-amino-2-methoxy-9H-purin-9-yl)-3,4-dihydroxytetrahydrofuran-2-yl]methyl]sulfanyl)butanoic acid [Saavedra 2009]; S-(1-deazaadenosyl)-L-homocysteine [Saavedra 2009]; S-(3-deazaadenosyl)-L-homocysteine [Saavedra 2009]; S-(8-azaadenosyl)-L-homocysteine [Saavedra 2009]; S-(N-(2-biphenyl-4-ylethyl)-2-chloroadenosyl)-L-homocysteine [Saavedra 2009]; S-(N-(2-biphenyl-4-ylethyl)adenosyl)-L-homocysteine [Saavedra 2009]
Inhibitors (-) in Homo sapiens: S-(N-(3,5-dimethoxybenzyl)adenosyl)-L-homocysteine [Saavedra 2009]; S-(N-(pyridin-4-ylmethyl)adenosyl)-L-homocysteine [Saavedra 2009]; S-(N-benzyladenosyl)-L-homocysteine [Saavedra 2009]; S-(N-phenyladenosyl)-L-homocysteine [Saavedra 2009]; S-(N-phenylethyladenosyl)-L-homocysteine [Saavedra 2009]; S-(N-phenylpropyladenosyl)-L-homocysteine [Saavedra 2009]; S-adenosyl-L-homocysteine [Saavedra 2009]; S-inosinylhomocysteine [Saavedra 2009]; S-nebularinehomocysteine [Saavedra 2009]; S-Tubercidinylhomocysteine [Saavedra 2009]; curcumin [Kuck 2009]; hydralazine (inhibition of Dnmt1) [Kuck 2009]; no inhibition of Dnmt3b by NSC 56071, NSC 348926, NSC 106084, NSC 622444, NSC 408488, NSC 137546, NSC 345763, NSC 54162, NSC 154957, NSC 158324, NSC 57893, and NSC 138419; virtual inhibitor screeening, molecular modeling with Dnmt1, overview. No inhibition of Dnmt1 by NSC 345763, NSC 154957, and NSC 158324 [Kuck 2009]; NSC 106084 (inhibition of Dnmt1) [Kuck 2009]; NSC 137546 (inhibition of Dnmt1) [Kuck 2009]; NSC 138419 (inhibition of Dnmt1) [Kuck 2009]; NSC 14778 (inhibition of Dnmt1; inhibition of Dnmt3b) [Kuck 2009]; NSC 158324 (inhibition of Dnmt1) [Kuck 2009]; NSC 319745 (inhibition of Dnmt1) [Kuck 2009]; NSC 348926 (slight inhibition of Dnmt1) [Kuck 2009]; NSC 408488 (inhibition of Dnmt1) [Kuck 2009]; NSC 54162 (inhibition of Dnmt1) [Kuck 2009]; NSC 56071 (inhibition of Dnmt1) [Kuck 2009]; NSC 57893 (inhibition of Dnmt1) [Kuck 2009]; NSC 622444 (inhibition of Dnmt1) [Kuck 2009]; RG108 (slight inhibition of Dnmt1) [Kuck 2009]; S-adenosyl-L-homocysteine (product inhibition of Dnmt1; product inhibition of Dnmt3b) [Kuck 2009]; 2'-dC (binding modelling, overview) [Singh 2009]; 2'-deoxy-5-aza-cytidine (binding modelling, overview) [Singh 2009]; 5-azacytidine (binding modelling, overview) [Singh 2009]; decitabine (binding modelling, overview) [Singh 2009]; hydralazine (binding modelling, overview) [Singh 2009]; inhibitor screening by molecular docking and molecular dynamics simulations [Singh 2009]; procainamide (binding modelling, overview) [Singh 2009]; procaine (binding modelling, overview) [Singh 2009]; 2-pyrimidinone (forms a part of inhibitor 1,2-dihydropyrimidin-2-one-5-methylene-(methylsulfonium)-adenosyl, bindng structure and mechanism, overview) [Svedruzic 2008]; 5-aza-cytosine [Svedruzic 2008]; 5-fluorocytosine [Svedruzic 2008]; [1,2-dihydropyrimidin-2-one]-5-methylene-(methylsulfonium)-adenosyl (with 2-pyrimidinone ring) [Svedruzic 2008]
Inhibitors (-) in Homo sapiens: asCEBPA-1 RNA (competitive with respect to substrate (CMeGG-CCG)12) [Zhang 2015]; asCEBPA-2 RNA (mixed inhibition) [Zhang 2015]; asCEPA-1HPE RNA (competitive with respect to substrate (CMeGG-CCG)12) [Zhang 2015]; asCEPA-2HPE RNA (competitive with respect to substrate (CMeGG-CCG)12) [Zhang 2015]; miR-127-3p (micro-RNA, competitive with respect to substrate (CMeGG-CCG)12) [Zhang 2015]; miR-145-5p (micro-RNA, competitive with respect to substrate (CMeGG-CCG)12) [Zhang 2015]; miR-146a-5p (micro-RNA, competitive with respect to substrate (CMeGG-CCG)12) [Zhang 2015]; miR-155-5p (micro-RNA, competitive with respect to substrate (CMeGG-CCG)12; micro-RNA. Exogenous miR-155-5p in cells inhibits DNMT1 and induces aberrant DNA methylation of the genome) [Zhang 2015]; miR-16-5p (micro-RNA, competitive with respect to substrate (CMeGG-CCG)12) [Zhang 2015]; miR-17-5p (micro-RNA, competitive with respect to substrate (CMeGG-CCG)12) [Zhang 2015]; miR-19b-3p (micro-RNA, competitive with respect to substrate (CMeGG-CCG)12) [Zhang 2015]; miR-20a-5p (micro-RNA, competitive with respect to substrate (CMeGG-CCG)12) [Zhang 2015]; miR-21-5p (micro-RNA, competitive with respect to substrate (CMeGG-CCG)12) [Zhang 2015]; miR-373-5p (micro-RNA, competitive with respect to substrate (CMeGG-CCG)12) [Zhang 2015]; miR-9-3p (micro-RNA, competitive with respect to substrate (CMeGG-CCG)12) [Zhang 2015]; miR-9-5p (micro-RNA, competitive with respect to substrate (CMeGG-CCG)12) [Zhang 2015]; miR-92-1-5p (micro-RNA, competitive with respect to substrate (CMeGG-CCG)12) [Zhang 2015]; miR-92a-1-5p (micro-RNA, competitive with respect to substrate (CMeGG-CCG)12) [Zhang 2015]; miR-92a-3p (micro-RNA, competitive with respect to substrate (CMeGG-CCG)12) [Zhang 2015]
Ki in Homo sapiens: 0.00689 mM for (-)-epigallocatechin-3-gallate (substrate: poly(dI-dC)/poly(dI-dC)) [Fang 2003]; inhibition by mechanism-based inhibitors and kinetics, detailed overview [Svedruzic 2008]; 0.000028 mM for miR-155-5p (substrate (CMeGG-CCG)12, pH 8.0, 37°C) [Zhang 2015]; 0.00009 mM for asCEBPA-2 RNA (substrate (CMeGG-CCG)12, pH 8.0, 37°C) [Zhang 2015]; 0.000135 mM for asCEPA-2HPE RNA (substrate (CMeGG-CCG)12, pH 8.0, 37°C) [Zhang 2015]; 0.000269 mM for miR-127-3p (substrate (CMeGG-CCG)12, pH 8.0, 37°C) [Zhang 2015]; 0.000298 mM for miR-373-5p (substrate (CMeGG-CCG)12, pH 8.0, 37°C) [Zhang 2015]; 0.000317 mM for miR-17-5p (substrate (CMeGG-CCG)12, pH 8.0, 37°C) [Zhang 2015]; 0.00043 mM for asCEBPA-2 RNA (substrate S-adenosyl-L-methionine, pH 8.0, 37°C) [Zhang 2015]; 0.000463 mM for miR-16-5p (substrate (CMeGG-CCG)12, pH 8.0, 37°C) [Zhang 2015]; 0.000476 mM for miR-92a-1-5p (substrate (CMeGG-CCG)12, pH 8.0, 37°C) [Zhang 2015]; 0.000493 mM for miR-9-5p (substrate (CMeGG-CCG)12, pH 8.0, 37°C) [Zhang 2015]; 0.000561 mM for miR-20a-5p (substrate (CMeGG-CCG)12, pH 8.0, 37°C) [Zhang 2015]; 0.00092 mM for asCEPA-1HPE RNA (substrate (CMeGG-CCG)12, pH 8.0, 37°C) [Zhang 2015]; 0.001031 mM for miR-146a-5p (substrate (CMeGG-CCG)12, pH 8.0, 37°C) [Zhang 2015]; 0.001291 mM for miR-21-5p (substrate (CMeGG-CCG)12, pH 8.0, 37°C) [Zhang 2015]; 0.001602 mM for miR-9-3p (substrate (CMeGG-CCG)12, pH 8.0, 37°C) [Zhang 2015]; 0.00165 mM for miR-92a-3p (substrate (CMeGG-CCG)12, pH 8.0, 37°C) [Zhang 2015]; 0.002 mM for asCEBPA-1 RNA (substrate (CMeGG-CCG)12, pH 8.0, 37°C) [Zhang 2015]; 0.002458 mM for miR-145-5p (substrate (CMeGG-CCG)12, pH 8.0, 37°C) [Zhang 2015]; 0.003323 mM for miR-19b-3p (substrate (CMeGG-CCG)12, pH 8.0, 37°C) [Zhang 2015]
IC50 in Homo sapiens: 0.0003 mM for S-adenosyl-L-homocysteine (isoform DNMT3b2, in 50 mM Tris-HCl pH 7.6, 5% (v/v) glycerol, 1 mM EDTA, 0.1 mg/ml bovine serum albumin, 1 mM dithiothreitol, at 37°C) [Saavedra 2009]; 0.0003 mM for S-Tubercidinylhomocysteine (isoform DNMT3b2, in 50 mM Tris-HCl pH 7.6, 5% (v/v) glycerol, 1 mM EDTA, 0.1 mg/ml bovine serum albumin, 1 mM dithiothreitol, at 37°C) [Saavedra 2009]; 0.0006 mM for S-(N-phenylpropyladenosyl)-L-homocysteine (isoform DNMT3b2, in 50 mM Tris-HCl pH 7.6, 5% (v/v) glycerol, 1 mM EDTA, 0.1 mg/ml bovine serum albumin, 1 mM dithiothreitol, at 37°C) [Saavedra 2009]; 0.0006 mM for S-(N-(2-biphenyl-4-ylethyl)adenosyl)-L-homocysteine (isoform DNMT3b2, in 50 mM Tris-HCl pH 7.6, 5% (v/v) glycerol, 1 mM EDTA, 0.1 mg/ml bovine serum albumin, 1 mM dithiothreitol, at 37°C) [Saavedra 2009]; 0.0009 mM for S-(N-(3,5-dimethoxybenzyl)adenosyl)-L-homocysteine (isoform DNMT3b2, in 50 mM Tris-HCl pH 7.6, 5% (v/v) glycerol, 1 mM EDTA, 0.1 mg/ml bovine serum albumin, 1 mM dithiothreitol, at 37°C) [Saavedra 2009]; 0.001 mM for 2-amino-4-([[(2S,3S,4R,5R)-5-(6-amino-2-methyl-9H-purin-9-yl)-3,4-dihydroxytetrahydrofuran-2-yl]methyl]sulfanyl)butanoic acid (isoform DNMT3b2, in 50 mM Tris-HCl pH 7.6, 5% (v/v) glycerol, 1 mM EDTA, 0.1 mg/ml bovine serum albumin, 1 mM dithiothreitol, at 37°C) [Saavedra 2009]; 0.001 mM for S-(N-benzyladenosyl)-L-homocysteine (isoform DNMT3b2, in 50 mM Tris-HCl pH 7.6, 5% (v/v) glycerol, 1 mM EDTA, 0.1 mg/ml bovine serum albumin, 1 mM dithiothreitol, at 37°C) [Saavedra 2009]; 0.0015 mM for S-Tubercidinylhomocysteine (isoform DNMT1, in 50 mM Tris-HCl pH 7.6, 5% (v/v) glycerol, 1 mM EDTA, 0.1 mg/ml bovine serum albumin, 1 mM dithiothreitol, at 37°C) [Saavedra 2009]; 0.002 mM for S-adenosyl-L-homocysteine (isoform DNMT1, in 50 mM Tris-HCl pH 7.6, 5% (v/v) glycerol, 1 mM EDTA, 0.1 mg/ml bovine serum albumin, 1 mM dithiothreitol, at 37°C) [Saavedra 2009]; 0.002 mM for S-(N-phenyladenosyl)-L-homocysteine (isoform DNMT3b2, in 50 mM Tris-HCl pH 7.6, 5% (v/v) glycerol, 1 mM EDTA, 0.1 mg/ml bovine serum albumin, 1 mM dithiothreitol, at 37°C) [Saavedra 2009]; 0.002 mM for S-(N-phenylethyladenosyl)-L-homocysteine (isoform DNMT3b2, in 50 mM Tris-HCl pH 7.6, 5% (v/v) glycerol, 1 mM EDTA, 0.1 mg/ml bovine serum albumin, 1 mM dithiothreitol, at 37°C) [Saavedra 2009]; 0.0025 mM for 2-amino-4-([[(2S,3S,4R,5R)-5-(6-amino-2-fluoro-9H-purin-9-yl)-3,4-dihydroxytetrahydrofuran-2-yl]methyl]sulfanyl)butanoic acid (isoform DNMT1, in 50 mM Tris-HCl pH 7.6, 5% (v/v) glycerol, 1 mM EDTA, 0.1 mg/ml bovine serum albumin, 1 mM dithiothreitol, at 37°C) [Saavedra 2009]

References:
[Roy 1975] Roy, P.H.; Weissbach, A. DNA methylase from HeLa cell nuclei (1975), Nucleic Acids Res., 2, 1669-1684.
[Pfeifer 1985] Pfeifer, G.P.; Grunwald, S.; Palitti, F.; Kaul, S.; Boehm, T.L.J.; Hirth, H.P.; Drahovsky, D. Purification and characterization of mammalian DNA methyltransferases by use of monoclonal antibodies (1985), J. Biol. Chem., 260, 13787-13793.
[Pfeifer 1983] Pfeifer, G.P.; Grunwald, S.; Boehm, T.L.J.; Drahovsky, D. Isolation and characterization of DNA cytosine 5-methyltransferase from human placenta (1983), Biochim. Biophys. Acta, 740, 323-330.
[McIntosh 1985] McIntosh, L.P.; Zielinski, W.S.; Kalisch, B.W.; Pfeifer, G.P.; Sprinzl, M.; Drahovsky, D.; van de Sande, J.H.; Jovin, T.M. Synthesis and characterization of poly[d(G-z5C)]. B-Z transition and inhibition of DNA methylase (1985), Biochemistry, 24, 4806-4814.
[Laayoun 1995] Laayoun, A.; Smith, S.S. Methylation of slipped duplexes, snapbacks and cruciforms by human DNA(cytosine-5)methyltransferase (1995), Nucleic Acids Res., 23, 1584-1589.
[Pradhan 1999] Pradhan, S.; Bacolla, A.; Wells, R.D.; Roberts, R.J. Recombinant human DNA (cytosine-5) methyltransferase. I. Expression, purification, and comparison of DE Novo and maintenance methylation (1999), J. Biol. Chem., 274, 33002-33010.
[Bacolla 2001] Bacolla, A.; Pradhan, S.; Larson, J.E.; Roberts, R.J.; Wells, R.D. Recombinant human DNA (cytosine-5) methyltransferase: III. Allosteric control, reaction order, and influence of plasmid topology and triplet repeat length on methylation of the fragile X CGG*CCG sequence (2001), J. Biol. Chem., 276, 18605-18613.
[Siedlecki 2003] Siedlecki, P.; Boy, R.G.; Comagic, S.; Schirrmacher, R.; Wiessler, M.; Zielenkiewicz, P.; Suhai, S.; Lyko, F. Establishment and functional validation of a structural homology model for human DNA methyltransferase 1 (2003), Biochem. Biophys. Res. Commun., 306, 558-563.
[Robertson 2004] Robertson, A.K.; Geiman, T.M.; Sankpal, U.T.; Hager, G.L.; Robertson, K.D. Effects of chromatin structure on the enzymatic and DNA binding functions of DNA methyltransferases DNMT1 and Dnmt3a in vitro (2004), Biochem. Biophys. Res. Commun., 322, 110-118.
[Pradhan 2003] Pradhan, S.; Esteve, P.O. Allosteric activator domain of maintenance human DNA (cytosine-5) methyltransferase and its role in methylation spreading (2003), Biochemistry, 42, 5321-5332.
[Yokochi 2004] Yokochi, T.; Robertson, K.D. Dimethyl sulfoxide stimulates the catalytic activity of de novo DNA methyltransferase 3a (Dnmt3a) in vitro (2004), Bioorg. Chem., 32, 234-243.
[Fang 2003] Fang, M.Z.; Wang, Y.; Ai, N.; Hou, Z.; Sun, Y.; Lu, H.; Welsh, W.; Yang, C.S. Tea polyphenol (-)-epigallocatechin-3-gallate inhibits DNA methyltransferase and reactivates methylation-silenced genes in cancer cell lines (2003), Cancer Res., 63, 7563-7570.
[Hermann 2003] Hermann, A.; Schmitt, S.; Jeltsch, A. The human Dnmt2 has residual DNA-(cytosine-C5) methyltransferase activity (2003), J. Biol. Chem., 278, 31717-31721.
[Casillas 2003] Casillas, M.A.; Lopatina, N.; Andrews, L.G.; Tollefsbol, T.O. Transcriptional control of the DNA methyltransferases is altered in aging and neoplastically-transformed human fibroblasts (2003), Mol. Cell. Biochem., 252, 33-43.
[Geiman 2004] Geiman, T.M.; Sankpal, U.T.; Robertson, A.K.; Chen, Y.; Mazumdar, M.; Heale, J.T.; Schmiesing, J.A.; Kim, W.; Yokomori, K.; Zhao, Y.; Robertson, K.D. Isolation and characterization of a novel DNA methyltransferase complex linking DNMT3B with components of the mitotic chromosome condensation machinery (2004), Nucleic Acids Res., 32, 2716-2729.
[Hodge 2008] Hodge, D.R.; Cho, E.; Copeland, T.D.; Guszczynski, T.; Yang, E.; Seth, A.K.; Farrar, W.L. IL-6 enhances the nuclear translocation of DNA cytosine-5-methyltransferase 1 (DNMT1) via phosphorylation of the nuclear localization sequence by the AKT kinase (2008), Cancer Genomics Proteomics, 4, 387-398.
[Guo 2008] Guo, Z.; Tsai, M.H.; Shiao, Y.H.; Chen, L.H.; Wei, M.L.; Lv, X.; Gius, D.; Little, J.B.; Mitchell, J.B.; Chuang, E.Y. DNA (cytosine-5)-methyltransferase 1 as a mediator of mutant p53-determined p16(ink4A) down-regulation (2008), J. Biomed. Sci., 15, 163-168.
[Pradhan 2008] Pradhan, M.; Esteve, P.O.; Chin, H.G.; Samaranayke, M.; Kim, G.D.; Pradhan, S. CXXC domain of human DNMT1 is essential for enzymatic activity (2008), Biochemistry, 47, 10000-10009.
[Wang 2009] Wang, H.; Wang, Y. 6-Thioguanine perturbs cytosine methylation at the CpG dinucleotide site by DNA methyltransferases in vitro and acts as a DNA demethylating agent in vivo (2009), Biochemistry, 48, 2290-2299.
[Saavedra 2009] Saavedra, O.M.; Isakovic, L.; Llewellyn, D.B.; Zhan, L.; Bernstein, N.; Claridge, S.; Raeppel, F.; Vaisburg, A.; Elowe, N.; Petschner, A.J.; Rahil, J.; Beaulieu, N.; MacLeod, A.R.; Delorme, D.; Besterman, J.M.; Wahhab, A. SAR around (L)-S-adenosyl-L-homocysteine, an inhibitor of human DNA methyltransferase (DNMT) enzymes (2009), Bioorg. Med. Chem. Lett., 19, 2747-2751.
[Kuck 2009] Kuck, D.; Singh, N.; Lyko, F.; Medina-Franco, J.L. Novel and selective DNA methyltransferase inhibitors: docking-based virtual screening and experimental evaluation (2009), Bioorg. Med. Chem., 18, 822-829.
[Ooi 2008] Ooi, S.K.; Bestor, T.H. The colorful history of active DNA demethylation (2008), Cell, 133, 1145-1148.
[Singh 2009] Singh, N.; Duenas-Gonzalez, A.; Lyko, F.; Medina-Franco, J.L. Molecular modeling and molecular dynamics studies of hydralazine with human DNA methyltransferase 1 (2009), ChemMedChem, 4, 792-799.
[Svedruzic 2008] Svedruzic, Z.M. Mammalian cytosine DNA methyltransferase Dnmt1: enzymatic mechanism, novel mechanism-based inhibitors, and RNA-directed DNA methylation (2008), Curr. Med. Chem., 15, 92-106.
[Balada 2008] Balada, E.; Ordi-Ros, J.; Serrano-Acedo, S.; Martinez-Lostao, L.; Rosa-Leyva, M.; Vilardell-Tarres, M. Transcript levels of DNA methyltransferases DNMT1, DNMT3A and DNMT3B in CD4+ T cells from patients with systemic lupus erythematosus (2008), Immunology, 124, 339-347.
[Cavalieri Gomes 2009] Cavalieri Gomes, C.; da Silveira e Oliveira, C.; Santos Pimenta, L.G.; De Marco, L.; Santiago Gomez, R. Immunolocalization of DNMT1 and DNMT3a in salivary gland neoplasms (2009), Pathobiology, 76, 136-140.
[Ye 2010a] Ye, Y.; Stivers, J.T. Fluorescence-based high-throughput assay for human DNA (cytosine-5)-methyltransferase 1 (2010), Anal. Biochem., 401, 168-172.
[Ye 2010b] Ye, F.; Xu, X.C. Benzo[a]pyrene diol epoxide suppresses retinoic acid receptor-beta2 expression by recruiting DNA (cytosine-5-)-methyltransferase 3A (2010), Mol. Cancer, 9, 93.
[Zhang 2015] Zhang, G.; Esteve, P.; Chin, H.; Terragni, J.; Dai, N.; Correa, I.J.; Pradhan, S. Small RNA-mediated DNA (cytosine-5) methyltransferase 1 inhibition leads to aberrant DNA methylation (2015), Nucleic Acids Res., 43, 6112-6124 .